Pathway figure: G-protein mediated effects on smooth muscle tone regulation
Paper: Molecular Profile of Priapism Associated with Low Nitric Oxide Bioavailability. Justin D. La Favor, et al. J Proteome Res. 2018 Mar 2;17(3):1031-1040. PMC6419954, Fig. 6
Automatic matches of the figure's words to Homo sapiens gene names (unchecked): NOS1, PKN1, CYFIP1, SCAR3, CRAT, GFAP, UNK, AN, RHO

Caption: (A) Canonical pathway for signaling by Rho family GTPases with activation predicted by the molecular activity predictor tool within IPA. Protein expression determined by spectral counting is denoted by red (increased) and green (decreased) filled symbols. IPA determined predictions are denoted by orange (increased) and blue (decreased) filled symbols and connecting arrows. (B) Western blot for the smooth muscle tone regulatory proteins MYPT1 and the smooth muscle isoform of MLC2. Beta-actin served as the loading control. Band densitometry was quantified and normalized to β-actin for n = 8 per group. * P < 0.05 vs. WT.
